Shikimate kinase (gene AROK, UniProt Q1JB44, HMDBP12922); also called SK

Organism: Streptococcus pyogenes MGAS2096
EC: 2.7.1.71
Specific function: Catalyzes the specific phosphorylation of the 3-hydroxyl group of shikimic acid using ATP as a cosubstrate.
Domains: SKI (PF01202)

Pathways:
Biosynthesis of amino acids (map01230); Biosynthesis of secondary metabolites (map01110); chorismate biosynthesis; Phenylalanine, tyrosine and tryptophan biosynthesis (map00400)

Associated metabolites:
D-Erythrose

Gene Ontology:
Biological process: cellular amino acid biosynthetic process; aromatic amino acid family biosynthetic process; chorismate biosynthetic process
Cellular component: cytoplasm
Molecular function: magnesium ion binding; ATP binding; shikimate kinase activity

References:
PMID 16636287